iIS312_Amastigote: *Transport, Nuclear
Organism: Trypanosoma cruzi Dm28c
14 reactions.

1. CMP transport, diffusion, nucleus (CMPtn)
   CMP [cytosol] <-> CMP [nucleus]

2. Udp intracellular transport, nucleus (UDPtn)
   UDP [cytosol] <-> UDP [nucleus]

3. DTDP nuclear transport (DTDPtn)
   DTDP [cytosol] <-> DTDP [nucleus]

4. DTTP diffusion in nucleus (DTTPtn)
   DTTP [cytosol] <-> DTTP [nucleus]

5. TRPDRD nuclear transport (TRPDRDtn)
   Reduced tryparedoxin [cytosol] <-> Reduced tryparedoxin [nucleus]

6. TRPDOX nuclear transport (TRPDOXtn)
   Oxidized tryparedoxin [cytosol] <-> Oxidized tryparedoxin [nucleus]

7. DUMP nuclear transport (DUMPtn)
   DUMP [cytosol] <-> DUMP [nucleus]

8. DIDP nuclear transport (DIDPtn)
   DIDP; 2'-deoxyinosine-5'-diphosphate(3-) [cytosol] <-> DIDP; 2'-deoxyinosine-5'-diphosphate(3-) [nucleus]

9. DITP nuclear transport (DITPtn)
   DITP(4-) [cytosol] <-> DITP(4-) [nucleus]

10. GTP diffusion in nucleus (GTPtn)
   GTP [cytosol] <-> GTP [nucleus]

11. DGTP diffusion in nucleus (DGTPtn)
   DGTP [cytosol] <-> DGTP [nucleus]

12. DCTP diffusion in nucleus (DCTPtn)
   DCTP [cytosol] <-> DCTP [nucleus]

13. IDP nuclear transport (IDPtn)
   IDP [cytosol] <-> IDP [nucleus]

14. ITP nuclear transport (ITPtn)
   ITP [cytosol] <-> ITP [nucleus]